Source: MetaCyc pathway diagram

Processes:
1. chorismate <=> prephenate
   catalysed by: AroH (inhibited by prephenate); chorismate mutase; chorismate mutase [chloroplast] (needs or is activated by trp [chloroplast]) (inhibited by phe [chloroplast], tyr [chloroplast]); AroA (inhibited by prephenate); TyrA (inhibited by tyr, prephenate); PheA (inhibited by phe, citrate, (S)-2-hydroxyglutarate, prephenate, 2,4,6-trinitrobenzene sulfonate)
2. NAD+ + prephenate => NADH + CO2 + 4-hydroxyphenylpyruvate
   catalysed by: NovF; TyrA (inhibited by tyr)
3. 4-hydroxyphenylpyruvate + glu <=> tyr + 2-oxoglutarate
   catalysed by: tyrosine aminotransferase; AroJ (inhibited by glu); AspC; AtrD; TyrB (needs or is activated by PLP) (inhibited by tyr, 3-methyl-2-oxobutanoate, leu); TAT; tyrosine aminotransferase (inhibited by carboxymethoxylamine, (R)-3- (3,4-dihydroxyphenyl)lactate, α-aminooxy-β-phenylpropanoate); PhhC; aromatic amino acid aminotransferase I; tryptophan aminotransferase [cytoplasm]

The pathway described above is: L-tyrosine biosynthesis I

Identifier: TYRSYN
